Pathway figure: Tobacco-smoking associated genes map to interconnected interferon and stress response signaling networks
Paper: Transcriptomic analysis of monocytes from HIV-positive men on antiretroviral therapy reveals effects of tobacco smoking on interferon and stress response systems associated with depressive symptoms. David R. Lorenz, et al. Hum Genomics. 2019;13:59. PMC6883692, Fig. 5
Possible Homo sapiens genes, matched automatically to the figure's text: SERPING1, SASH1, IFNAR1, APAF1, IFIT3, KLF4, AIM2, TAP1, OAS1, OAS2, STAT1, PARP9, SP100, IFI35

Caption: Tobacco-smoking associated genes map to interconnected interferon and stress response signaling networks. Ingenuity Pathway Analysis network diagram connecting Sash1 with selected interferon signaling molecules and stress response transcription factors. Sash1 encodes a scaffolding protein in the toll-like receptor (TLR4) pathway and is upregulated in tobacco smokers in the present and previous studies [–, ]. The Krüppel-like transcription factor Klf4 associated with smoking in other cell types [, ] was also included. Nodes highlighted in red were upregulated in models contrasting HIV+ smokers vs. HIV− non-smokers (FDR-adjusted p value < 0.15, absolute log2 FC > 0.25); edges denote previously described positive or negative regulatory interaction and associations
